ModelSEED model template for fungi. Each reaction is followed by the functional roles that bring it into a model.

O2 + 2 2-Nitropropane <=> 2 Nitrite + 2 Acetone (rxn00019; gapfilling)
Benzoin <=> 2 Benzaldehyde (rxn00021; conditional)
2 Propanal <=> Propioin (rxn00030; conditional)
  requires: propioin synthase (EC 4.1.2.35)
2 Melitose <=> Sucrose + 1F-alpha-D-Galactosylraffinose (rxn00031; conditional)
O2 + 1,2-Bis(4-hydroxy-3-methoxyphenyl)ethylene <=> 2 Vanillin (rxn00034; conditional)
  requires: lignostilbene alphabeta-dioxygenase (EC 1.13.11.43)
H2O + Digallate <=> H+ + 2 Gallate (rxn00040; conditional)
H2O + Lecanoric acid <=> H+ + 2 Orsellinate (rxn00041; conditional)
O2 + 2 Inosine <=> 2 H2O + 2 5'-Oxoinosine (rxn00042; conditional)
  requires: nucleoside oxidase (EC 1.1.3.28)
2 Bilirubin-glucuronoside <=> Bilirubin + Bilirubin-bisglucuronoside (rxn00045; conditional)
2 1-O-Sinapoyl-beta-D-glucose <=> D-Glucose + 1,2-Bis-O-sinapoyl-beta-D-glucoside (rxn00046; conditional)
4-(4-Deoxy-beta-D-gluc-4-enuronosyl)-D-galacturonate <=> 2 5-Dehydro-4-deoxy-D-glucuronate (rxn00047; gapfilling)
2 Hydantoin-propionate <=> O2 + 2 4-Imidazolone-5-propanoate (rxn00050; gapfilling)
O2 + 2 Prostaglandin H2 <=> 2 PGG2 (rxn00053; gapfilling)
3 S-Adenosyl-L-methionine <=> 4 H+ + 3 5-Methylthioadenosine + Nicotianamine (rxn00055; conditional)
2 H2O + ATP <=> 2 Phosphate + AMP + 2 H+ (rxn00061; conditional)
H2O + ATP + H+ <=> NH3 + ITP (rxn00064; conditional)
NAD + 2 CoA <=> NADH + H+ + CoA-disulfide (rxn00067; conditional)
NAD + 2 GSH <=> NADH + H+ + Oxidized glutathione (rxn00070; conditional)
ATP + NADH <=> NADPH + ADP + H+ (rxn00078; conditional)
  requires: NADH kinase (EC 2.7.1.86)
NADPH + 2 Ferricytochrome <=> NADP + H+ + 2 Ferrocytochrome (rxn00079; conditional)
  requires: NADPH---hemoprotein reductase (EC 1.6.2.4)
NADPH + H2O2 + H+ <=> 2 H2O + NADP (rxn00084; conditional)
  requires: NADPH peroxidase (EC 1.11.1.2)
H2O + ADP + H+ <=> NH3 + IDP (rxn00093; conditional)
ATP + (6S)-6-beta-Hydroxy-1,4,5,6-tetrahydronicotinamide-adenine dinucleotide <=> NADH + ADP + Phosphate + H+ (rxn00099; conditional)
ATP + PPi <=> ADP + Triphosphate (rxn00104; gapfilling)
AMP + UTP <=> ADP + UDP (rxn00118; conditional)
H2O + S-Adenosyl-L-methionine <=> H+ + 5-Methylthioadenosine + L-Homoserine (rxn00125; conditional)
S-Adenosyl-L-methionine <=> 5-Methylthioadenosine + 2-Aminobutan-4-olide (rxn00129; conditional)
H2O + P1,P2-Bis(5'-adenosyl) triphosphate <=> ADP + AMP + 2 H+ (rxn00135; gapfilling)
H2O + S-Adenosyl-homocysteine + H+ <=> NH3 + S-Inosyl-L-homocysteine (rxn00142; conditional)
H2O + H+ + 2,3-Diaminopropionate <=> 2 NH3 + Pyruvate (rxn00144; conditional)
H2O + H+ + O-Carbamoyl-L-serine <=> CO2 + 2 NH3 + Pyruvate (rxn00158; conditional)
H2O + Acetylpyruvate <=> Pyruvate + Acetate + H+ (rxn00233; conditional)
  requires: acetylpyruvate hydrolase (EC 3.7.1.6)
H2O + GDP-glucose <=> D-Glucose + GDP + H+ (rxn00243; conditional)
erythro-3-Hydroxy-L-aspartate <=> NH3 + Oxaloacetate (rxn00253; conditional)
O2 + L-Malate <=> H2O2 + Oxaloacetate (rxn00264; conditional)
  requires: malate oxidase (EC 1.1.3.3)
H2O + NAD + Glycine <=> NADH + NH3 + Glyoxalate + H+ (rxn00268; conditional)
H2O + NAD + N-(Carboxymethyl)-D-alanine <=> NADH + Pyruvate + Glycine + H+ (rxn00271; conditional)
H2O + NAD + Alanopine <=> NADH + Pyruvate + L-Alanine + H+ (rxn00280; conditional)
erythro-3-Hydroxy-L-aspartate <=> Glycine + Glyoxalate (rxn00335; conditional)
  requires: L-erythro-3-hydroxyaspartate aldolase (EC 4.1.3.14)
H2O + S-Succinylglutathione <=> Succinate + GSH + H+ (rxn00352; conditional)
H2O + L-Serine O-sulfate <=> NH3 + Pyruvate + Sulfate + H+ (rxn00382; conditional)
H2O + D-Glucose 6-sulfate <=> D-Glucose + Sulfate + H+ (rxn00384; conditional)
H2O + H+ + N-Acyl-L-aspartate <=> L-Aspartate + Carboxylic acid (rxn00390; conditional)
CTP <=> PPi + 3',5'-Cyclic CMP (rxn00413; conditional)
  requires: cytidylate cyclase (EC 4.6.1.6)
H2O + O2 + N6-Methyl-L-lysine <=> H2O2 + L-Lysine + Formaldehyde (rxn00434; conditional)
  requires: N6-methyl-lysine oxidase (EC 1.5.3.4)
H2O + NADP + N5-(L-1-Carboxyethyl)-L-ornithine <=> NADPH + Pyruvate + Ornithine + H+ (rxn00466; conditional)
H2O + L-Tryptophanamide <=> NH3 + L-Tryptophan (rxn00481; conditional)
NADPH + O2 + 3-Oxopropionyl-CoA <=> H2O + NADP + Malonyl-CoA (rxn00535; gapfilling)
H2O + D-Fructose 2,6-bisphosphate <=> Phosphate + D-fructose-6-phosphate (rxn00550; conditional)
H2O + Glycocyamine <=> Glycine + Urea (rxn00561; conditional)
H2O + N-Amidino-L-aspartate <=> L-Aspartate + Urea (rxn00563; conditional)
NADP + trans-1,2-Dihydrobenzene-1,2-diol <=> NADPH + H+ + Catechol (rxn00585; conditional)
  requires: trans-1,2-dihydrobenzene-1,2-diol dehydrogenase (EC 1.3.1.20)
H2O + Glycerophosphodiester <=> Alcohol + H+ + Glycerol-3-phosphate (rxn00622; conditional)
  requires: glycerophosphodiester phosphodiesterase (EC 3.1.4.46)
S + Sulfite <=> H2S2O3 (rxn00625; gapfilling)
H2O + NAD + beta-Alanopine <=> NADH + Pyruvate + H+ + beta-Alanine (rxn00655; conditional)
H2O + 3-Guanidinopropanoate <=> Urea + beta-Alanine (rxn00662; conditional)
CoA + H+ + beta-Alanine <=> H2O + beta-Alanyl-CoA (rxn00663; gapfilling)
Phosphate + Laminariaceae <=> D-Glucose + Glucose-1-phosphate (rxn00699; conditional)
H+ + Uracil 5-carboxylate <=> CO2 + Uracil (rxn00716; conditional)
ATP + Anthranilate <=> PPi + N-Adenylylanthranilate (rxn00721; conditional)
Erythrulose 1-phosphate <=> Formaldehyde + Glycerone-phosphate (rxn00746; conditional)
H2O + Acylcholine <=> Carboxylic acid + Choline (rxn00757; conditional)
H2O + Glycerol 2-phosphate <=> Phosphate + Glycerol (rxn00766; conditional)
H2O + Biotin amide <=> NH3 + BIOT (rxn00794; conditional)
NADPH + O2 + H+ + Methane <=> H2O + NADP + Methanol (rxn00844; conditional)
H2O + Oxaloacetate 4-methyl ester <=> Oxaloacetate + H+ + Methanol (rxn00845; conditional)
H2O + Methyl sulfate <=> Sulfate + H+ + Methanol (rxn00846; conditional)
H2O + 2 NAD + L-Histidinol <=> 2 NADH + 6 H+ + L-Histidine (rxn00859; conditional)
  requires: histidinol dehydrogenase (EC 1.1.1.23)
H2O + sn-glycero-3-Phospho-1-inositol <=> H+ + Glycerol-3-phosphate + L-Inositol (rxn00889; conditional)
H2O + NADP + L-Valine <=> NADPH + NH3 + H+ + 3-Methyl-2-oxobutanoate (rxn00901; conditional)
  requires: valine dehydrogenase (NADP+) (EC 1.4.1.8)
2-Dehydropantoate <=> Formaldehyde + 3-Methyl-2-oxobutanoate (rxn00905; conditional)
  requires: 2-dehydropantoate aldolase (EC 4.1.2.12)
Acetate + H+ + Phenol <=> H2O + PACT (rxn00924; conditional)
H2O + N4-(Acetyl-beta-D-glucosaminyl)asparagine <=> N-Acetyl-D-glucosamine + L-Asparagine (rxn00936; conditional)
H2O + S-Ribosylhomocysteine <=> D-Ribose + Homocysteine (rxn00955; gapfilling)
Carboxymethyloxysuccinate <=> Fumarate + Glycolate (rxn00981; conditional)
  requires: carboxymethyloxysuccinate lyase (EC 4.2.99.12)
H2O + 2-Glyceride <=> Carboxylic acid + Glycerol (rxn00984; conditional)
ATP + Agmatine <=> ADP + H+ + N4-Phosphoagmatine (rxn01030; conditional)
Urea + Agmatine <=> H2O + 1,4-Diguanidinobutane (rxn01031; conditional)
H2O + Benzoylagmatine <=> Agmatine + Benzoate (rxn01038; conditional)
H+ + L-Valine <=> CO2 + Isobutylamine (rxn01046; conditional)
ATP + CELB <=> ADP + H+ + cellobiose 6-phoshate (rxn01049; conditional)
O2 + CELB <=> H2O2 + Cellobiose-1,5-lactone (rxn01050; conditional)
  requires: cellobiose dehydrogenase (acceptor) (EC 1.1.99.18)
CELB <=> D-Glucosyl-D-mannose (rxn01052; conditional)
H2O + (S)-2-O-Sulfolactate <=> Sulfate + H+ + L-Lactate (rxn01055; gapfilling)
H2O + Cholesteryl-beta-D-glucoside <=> D-Glucose + Cholesterol (rxn01065; conditional)
H2O + alpha-D-Glucuronoside <=> Alcohol + Glucuronate (rxn01078; conditional)
H2O + D-Glucurono-6,2-lactone <=> H+ + Glucuronate (rxn01082; conditional)
H2O + H+ + Ceramide <=> Carboxylic acid + Sphingoid (rxn01085; conditional)
H2O + Isoflurophate <=> 2 H+ + F- + Diisopropyl phosphate (rxn01118; conditional)
NADP + 2-keto-3-deoxygluconate <=> NADPH + H+ + (4S,5S)-4,5-Dihydroxy-2,6-dioxohexanoate (rxn01125; conditional)
  requires: 2-dehydro-3-deoxy-D-gluconate 6-dehydrogenase (EC 1.1.1.126)
ADP + Thymidine <=> AMP + H+ + dTMP (rxn01144; conditional)
AMP + Thymidine <=> Adenosine + dTMP (rxn01147; conditional)
KDO <=> Pyruvate + D-Arabinose (rxn01151; conditional)
H2O + H+ + N-Acyl-D-glutamate <=> Carboxylic acid + D-Glutamate (rxn01155; conditional)
H2O + NADP + N-Methyl-L-alanine <=> NADPH + Pyruvate + H+ + Methanamine (rxn01158; conditional)
H2O + N-Methyl-2-oxoglutaramate <=> 2-Oxoglutarate + Methanamine (rxn01161; conditional)
H2O + Methylguanidine <=> Urea + Methanamine (rxn01162; conditional)
ATP + CoA + Arachidonate <=> PPi + AMP + Arachidonyl-CoA (rxn01168; conditional)
H2O + D-Glucose 6-sulfate <=> Sulfate + H+ + beta-D-Glucose (rxn01170; gapfilling)
NH3 + APS <=> Sulfate + 2 H+ + Adenosine 5'-phosphoramidate (rxn01185; conditional)
ADP + Phosphate + H+ + 10-Formyltetrahydrofolate <=> H2O + ATP + 5-Formyltetrahydrofolate (rxn01209; gapfilling)
H2O + Lactose-6-phosphate <=> Phosphate + LACT (rxn01228; gapfilling)
H2O + NAD + Tauropine <=> NADH + Pyruvate + H+ + Taurine (rxn01232; conditional)
NAD + Butyrate <=> NADH + H+ + 2-Butenoate (rxn01237; conditional)
UDP-glucose + Niacin <=> UDP + N-Glucosylnicotinate (rxn01263; conditional)
Glycine + Niacin <=> H2O + Nicotinurate (rxn01264; gapfilling)
H2O + 2-Phospho-D-glycerate <=> Phosphate + Glycerate (rxn01282; conditional)
L-threo-3-Phenylserine <=> Glycine + Benzaldehyde (rxn01295; conditional)
  requires: phenylserine aldolase (EC 4.1.2.26)
H2O + N-Acetyl-O-acetylneuraminate <=> Acetate + H+ + Neu5Ac (rxn01321; conditional)
2 NADP + Tetrahydrobiopterin <=> 2 NADPH + 2 H+ + Biopterin (rxn01323; conditional)
NADP + D-mannitol, 1-(dihydrogenphosphate) <=> NADPH + H+ + D-mannose-6-phosphate (rxn01328; conditional)
  requires: mannose-6-phosphate 6-reductase (EC 1.1.1.224)
CTP + Sedoheptulose7-phosphate <=> H+ + CDP + Sedoheptulose 1,7-bisphosphate (rxn01346; gapfilling)
UTP + Sedoheptulose7-phosphate <=> UDP + H+ + Sedoheptulose 1,7-bisphosphate (rxn01347; gapfilling)
Acetyl-CoA + H2S <=> CoA + Thioacetate (rxn01349; conditional)
NADP + S-Dihydroorotate <=> NADPH + H+ + Orotate (rxn01359; conditional)
H2O + Phosphocreatine <=> Phosphate + Creatine (rxn01372; conditional)
  requires: phosphoamidase (EC 3.9.1.1)
ATP + Kanamycin A <=> ADP + H+ + Kanamycin 3'-phosphate (rxn01378; conditional)
  requires: kanamycin kinase (EC 2.7.1.95)
UDP-glucose + Pyridoxol <=> UDP + H+ + 5'-O-beta-D-Glucosylpyridoxine (rxn01399; conditional)
NAD + D-Carnitine <=> NADH + H+ + 3-Dehydrocarnitine (rxn01407; conditional)
  requires: (S)-carnitine 3-dehydrogenase (EC 1.1.1.254)
H2O + L-Carnitinamide <=> NH3 + Carnitine (rxn01408; conditional)
NADH + H+ + 2-Oxoadipate <=> NAD + 2-Hydroxyadipate (rxn01417; conditional)
  requires: 2-oxoadipate reductase (EC 1.1.1.172)
H+ + Lipoamide + 2-Oxoadipate <=> CO2 + S-Glutaryldihydrolipoamide (rxn01424; gapfilling)
H+ + D-Galacturonate <=> H2O + D-Galacturonolactone (rxn01458; gapfilling)
Geranyldiphosphate <=> PPi + Terpinolene (rxn01472; conditional)
L-Dopa <=> NH3 + Caffeate (rxn01498; gapfilling)
Retinal <=> 11-cis-Retinal (rxn01532; conditional)
ATP + Xylitol <=> ADP + H+ + Xylitol 5-phosphate (rxn01540; conditional)
  requires: xylitol kinase (EC 2.7.1.122)
2 H2O + Malonylurea <=> H+ + Urea + Malonate (rxn01542; gapfilling)
O2 + Quercetin <=> CO + 2-Protocatechoylphloroglucinolcarboxylate (rxn01555; conditional)
  requires: quercetin 2,3-dioxygenase (EC 1.13.11.24)
H2O + N-D-Ribosylpyrimidine <=> H+ + D-Ribose + Pyrimidine (rxn01563; conditional)
NADPH + O2 + H+ + L-Menthol <=> H2O + NADP + p-Menthane-3,8-diol (rxn01567; conditional)
UDP-glucose + L-Menthol <=> UDP + H+ + (-)-Menthyl O-beta-D-glucoside (rxn01568; conditional)
  requires: monoterpenol beta-glucosyltransferase (EC 2.4.1.127)
H2O + H+ + N-Acyl-D-aspartate <=> Carboxylic acid + D-Aspartate (rxn01569; conditional)
Quinate + Feruloyl-CoA <=> CoA + O-Feruloylquinate (rxn01572; conditional)
L-Valine + 3MOP <=> 3-Methyl-2-oxobutanoate + L-Isoleucine (rxn01577; conditional)
NADP + Pregnenolone <=> NADPH + H+ + Progesterone (rxn01587; gapfilling)
ATP + Streptomycin <=> PPi + 3''-Adenylylstreptomycin (rxn01594; conditional)
ATP + Streptomycin <=> ADP + H+ + Streptomycin 3''-phosphate (rxn01595; conditional)
(1-Hydroxycyclohexan-1-yl)acetyl-CoA <=> Acetyl-CoA + Cyclohexanone (rxn01599; conditional)
trans-Aconitate <=> cis-Aconitate (rxn01606; conditional)
  requires: aconitate Delta-isomerase (EC 5.3.3.7)
NAD + Mevalonic acid <=> NADH + H+ + Mevaldate (rxn01608; conditional)
  requires: mevaldate reductase (EC 1.1.1.32)
NADP + Mevalonic acid <=> NADPH + H+ + Mevaldate (rxn01609; conditional)
  requires: mevaldate reductase (NADPH) (EC 1.1.1.33)
UDP-glucose + (E)-Cinnamate <=> UDP + trans-Cinnamoyl beta-D-glucoside (rxn01614; conditional)
NADP + 1,2-Propanediol <=> NADPH + H+ + L-Lactaldehyde (rxn01617; conditional)
  requires: lactaldehyde reductase (NADPH) (EC 1.1.1.55)
H2O + L-5-Carboxymethylhydantoin <=> H+ + N-Carbamoyl-L-aspartate (rxn01638; conditional)
  requires: carboxymethylhydantoinase (EC 3.5.2.4)
Phosphate + N-D-Ribosylpyrimidine <=> H+ + Pyrimidine + Ribose 1-phosphate (rxn01650; conditional)
D-threo-Isocitric acid <=> D-erythro-Isocitric acid (rxn01665; conditional)
H2O + NTP <=> Phosphate + H+ + NDP (rxn01666; conditional)
NTP + Deoxycytidine <=> H+ + dCMP + NDP (rxn01668; conditional)
H2O + Nebularine <=> D-Ribose + Purine (rxn01683; conditional)
Phosphate + Nebularine <=> Purine + Ribose 1-phosphate (rxn01684; conditional)
  requires: purine-nucleoside phosphorylase (EC 2.4.2.1)
H2O + H+ + Urethane <=> CO2 + NH3 + Ethanol (rxn01698; conditional)
CELB + Chinone <=> Quinol + Cellobiose-1,5-lactone (rxn01700; conditional)
  requires: cellobiose dehydrogenase (acceptor) (EC 1.1.99.18)
Retinol <=> 11-cis-Retinol (rxn01703; conditional)
NADP + Shikimate <=> NADPH + H+ + 5-Dehydroshikimate (rxn01741; gapfilling)
NADPH + O2 + Questin <=> NADP + Demethylsulochrin (rxn01744; conditional)
H2O + D-Xylono-1,4-lactone <=> H+ + D-Xylonate (rxn01752; conditional)
ATP + Phycite <=> ADP + H+ + D-Erythritol 4-phosphate (rxn01754; conditional)
NADP + Phycite <=> NADPH + H+ + D-Erythrulose (rxn01755; gapfilling)
NTP + Gentamicin <=> PPi + 6 H+ + 2''-Nucleotidylgentamicin (rxn01756; conditional)
H2O + H+ + Quercitrin <=> Quercetin + L-Rhamnose (rxn01760; conditional)
3 H+ + 3 Malonyl-CoA + Benzoyl-CoA <=> 4 CoA + 3 CO2 + 2,4,6-Trihydroxybenzophenone (rxn01770; conditional)
NADPH + O2 + H+ + Benzoyl-CoA <=> H2O + NADP + 3-Hydroxybenzoyl-CoA (rxn01771; conditional)
NAD + D-Mannonate <=> NADH + H+ + D-Mannuronate (rxn01776; conditional)
  requires: mannuronate reductase (EC 1.1.1.131)
NADP + D-Mannonate <=> NADPH + H+ + D-Mannuronate (rxn01777; conditional)
  requires: mannuronate reductase (EC 1.1.1.131)
NADP + Hexadecanal <=> NADPH + H+ + 2-trans-Hexadecenal (rxn01782; conditional)
Malonyl-CoA + D-Tryptophan <=> CoA + H+ + N2-Malonyl-D-tryptophan (rxn01798; conditional)
NADPH + H+ + Testosterone <=> NADP + Androstenediol (rxn01810; gapfilling)
NADPH + O2 + H+ + Testosterone <=> H2O + NADP + 19-Hydroxytestosterone (rxn01811; gapfilling)
H2O + Trimetaphosphate <=> H+ + Triphosphate (rxn01813; conditional)
NADH + O2 + H+ + 3-Hydroxyphenylacetate <=> H2O + NAD + Homogentisate (rxn01821; conditional)
NAD + Lactaldehyde <=> NADH + H+ + 2-Oxopropanal (rxn01835; conditional)
  requires: aldehyde reductase (EC 1.1.1.21)
NADH + O2 + H+ + Toluol <=> H2O + NAD + Phenylcarbinol (rxn01852; gapfilling)
H2O + H+ + N-CBZ-glycine <=> CO2 + Glycine + Phenylcarbinol (rxn01853; conditional)
H2O + H+ + N(alpha)-Benzyloxycarbonyl-L-leucine <=> CO2 + L-Leucine + Phenylcarbinol (rxn01854; conditional)
NAD + Cyclopentanol <=> NADH + H+ + Cyclopentanone (rxn01855; conditional)
  requires: cyclopentanol dehydrogenase (EC 1.1.1.163)
H2O + NAD + (CH3)3N <=> NADH + 2 H+ + (CH3)3NO (rxn01861; conditional)
  requires: trimethylamine-N-oxide reductase (EC 1.6.6.9)
S-Adenosyl-L-methionine + Methyl sulfide <=> S-Adenosyl-homocysteine + Trimethylsulfonium (rxn01874; conditional)
  requires: thioether S-methyltransferase (EC 2.1.1.96)
NAD + Dinoprostone <=> NADH + H+ + (5Z,13E)-11alpha-Hydroxy-9,15-dioxoprost-13-enoate (rxn01880; conditional)
  requires: 15-hydroxyprostaglandin dehydrogenase (NAD+) (EC 1.1.1.141)
H2O + 2-Deoxy-D-glucose 6-phosphate <=> Phosphate + 2-Deoxy-D-glucose (rxn01883; conditional)
H2O + N-Acylneuraminate 9-phosphate <=> Phosphate + N-Acylneuraminate (rxn01890; conditional)
NADP + Coprostan-3-one <=> NADPH + H+ + Cholestenone (rxn01900; conditional)
NADP + 5alpha-Cholestan-3-one <=> NADPH + H+ + Cholestenone (rxn01901; conditional)
Styrene oxide <=> alpha-Tolualdehyde (rxn01904; conditional)
H2O + Glycerol 1,2-cyclic phosphate <=> H+ + Glycerol-3-phosphate (rxn01916; gapfilling)
H+ + 2-Dehydro-D-gluconate <=> H2O + 2-Dehydro-D-glucono-1,5-lactone (rxn01922; gapfilling)
ATP + 2-Phospho-D-glycerate <=> ADP + H+ + DPG (rxn01926; conditional)
NADP + PGF2a <=> NADPH + H+ + Prostaglandin D2 (rxn01942; conditional)
  requires: prostaglandin-F synthase (EC 1.1.1.188)
Phosphate + N-Acetyl-D-mannosamine <=> H2O + N-Acetylmannosamine 6-phosphate (rxn01952; conditional)
NADPH + O2 + H+ + 4-Hydroxybenzyl cyanide <=> H2O + NADP + 4-Hydroxymandelonitrile (rxn01954; conditional)
H2O + Deoxynucleoside 3'-phosphate <=> Phosphate + Deoxynucleoside (rxn01988; conditional)
NAD + Cholate <=> NADH + H+ + 3alpha,12alpha-Dihydroxy-7-oxo-5beta-cholanate (rxn02012; conditional)
  requires: 7alpha-hydroxysteroid dehydrogenase (EC 1.1.1.159)
NADP + Cholate <=> NADPH + H+ + 3alpha,7alpha-Dihydroxy-12-oxo-5beta-cholanate (rxn02013; conditional)
  requires: 12alpha-hydroxysteroid dehydrogenase (EC 1.1.1.176)
Cholate <=> H2O + 3alpha,12alpha-Dihydroxy-5beta-chol-6-enoate (rxn02016; gapfilling)
NADP + H+ + Hg <=> NADPH + Hg2+ (rxn02021; conditional)
H2O2 + 2 H+ + 2 I- <=> 2 H2O + I2 (rxn02022; conditional)
  requires: iodide peroxidase (EC 1.11.1.8)
(R)-10-Hydroxystearate <=> H2O + Oleate (rxn02023; conditional)
H2O + Pterin <=> NH3 + Lumazine (rxn02024; conditional)
NADPH + H+ + Cortisol <=> NADP + 11beta,17alpha,21-Trihydroxypregnenolone (rxn02040; gapfilling)
ATP + D-Hexose <=> ADP + H+ + D-Hexose 6-phosphate (rxn02042; conditional)
S-Adenosyl-L-methionine + Pyridine <=> S-Adenosyl-homocysteine + N-Methylpyridinium (rxn02054; conditional)
S-Adenosyl-L-methionine + Bergaptol <=> S-Adenosyl-homocysteine + Bergapten (rxn02068; conditional)
NADP + 4,5alpha-Dihydrocortisone <=> NADPH + H+ + Cortisone (rxn02069; conditional)
NAD + D-Iditol <=> NADH + H+ + D-Sorbose (rxn02073; conditional)
  requires: D-iditol 2-dehydrogenase (EC 1.1.1.15)
Flavanone <=> 2'-Hydroxychalcone (rxn02075; conditional)
Sinapoyl-CoA + Glucarate <=> CoA + O-Sinapoylglucarate (rxn02076; conditional)
H2O + Phloretin <=> H+ + Phloretate + Phloroglucinol (rxn02077; conditional)
NADP + Scytalone <=> NADPH + H+ + 1,3,6,8-Naphthalenetetrol (rxn02079; conditional)
  requires: tetrahydroxynaphthalene reductase (EC 1.1.1.252)
Scytalone <=> H2O + 1,3,8-Naphthalenertriol (rxn02080; conditional)
H2O + NADP + (+)-Medicarpin <=> NADPH + H+ + Vestitone (rxn02086; gapfilling)
H2O + Valeramide <=> NH3 + Valerate (rxn02105; conditional)
H2O + NAD + 2-Propyn-1-al <=> NADH + 2 H+ + Propynoate (rxn02106; conditional)
H2O + Aspirin <=> Acetate + H+ + SALC (rxn02108; conditional)
NAD + Borneol <=> NADH + H+ + (-)-Camphor (rxn02111; conditional)
  requires: (-)-borneol dehydrogenase (EC 1.1.1.227)
UDP-glucose + 4-Coumarate <=> UDP + H+ + 4-O-beta-D-Glucosyl-4-hydroxycinnamate (rxn02117; conditional)
NADH + O2 + H+ + Naphthalene <=> NAD + trans-1,2-Dihydronaphthalene-1,2-diol (rxn02124; gapfilling)
NAD + Tartronic acid <=> NADH + H+ + Oxomalonate (rxn02126; conditional)
  requires: hydroxymalonate dehydrogenase (EC 1.1.1.167)
NADP + 7,8-Dihydrobiopterin <=> NADPH + H+ + Sepiapterin (rxn02132; conditional)
  requires: sepiapterin reductase (EC 1.1.1.153)
S-Adenosyl-L-methionine + Xanthotoxol <=> S-Adenosyl-homocysteine + H+ + Methoxsalen (rxn02136; conditional)
H2O + 2 NADP + dTDPglucose <=> 2 NADPH + 3 H+ + dTDP-D-glucuronate (rxn02137; gapfilling)
dTDPglucose <=> dTDP-galactose (rxn02138; conditional)
H2O + Chlorogenate <=> H+ + Quinate + Caffeate (rxn02149; conditional)
Glucarate + Chlorogenate <=> Quinate + 2-O-Caffeoylglucarate (rxn02150; conditional)
NAD + (R)-2-Hydroxystearate <=> NADH + H+ + 2-Oxostearate (rxn02163; conditional)
  requires: (R)-2-hydroxy-fatty-acid dehydrogenase (EC 1.1.1.98)
NAD + (S)-2-Hydroxystearate <=> NADH + H+ + 2-Oxostearate (rxn02164; conditional)
  requires: (S)-2-hydroxy-fatty-acid dehydrogenase (EC 1.1.1.99)
NADPH + H+ + Cinnamaldehyde <=> NADP + Styrylcarbinol (rxn02189; conditional)
  requires: cinnamyl-alcohol dehydrogenase (EC 1.1.1.195)
H2O + 3'-Ribonucleotide <=> Phosphate + Ribonucleoside (rxn02195; conditional)
(2R,3S)-2,3-Dimethylmalate <=> H2O + Dimethylmaleic acid (rxn02203; gapfilling)
UTP + H+ + L-Arabinose 1-phosphate <=> PPi + UDP-L-arabinose (rxn02208; gapfilling)
H2O + ATP + L-2-Aminoadipate <=> 2 Phosphate + alpha-Aminoadipoyl-C6-AMP (rxn02225; gapfilling)
NADP + beta D-Galactose <=> NADPH + H+ + 3-Keto-beta-D-galactose (rxn02233; gapfilling)
Pyrazole + O-Acetyl-L-serine <=> Acetate + H+ + beta-Pyrazol-1-ylalanine (rxn02248; conditional)
Hexose + Phosphoramidate <=> NH3 + alpha-D-Hexose 1-phosphate (rxn02255; conditional)
NTP + Hexose 1-phosphate <=> PPi + NDP-hexose (rxn02256; gapfilling)
NADP + (R)-Pantolactone <=> NADPH + H+ + 2-Dehydropantolactone (rxn02259; conditional)
  requires: 2-dehydropantolactone reductase (A-specific) (EC 1.1.1.168) OR 2-dehydropantolactone reductase (B-specific) (EC 1.1.1.214)
ADP + Phosphate + 3-Hydroxypropanoyl-CoA <=> ATP + CoA + Hydracrylic acid (rxn02260; conditional)
  requires: 3-hydroxyisobutyryl-CoA hydrolase (EC 3.1.2.4)
NAD + 2-Methylbutyryl-CoA <=> NADH + H+ + Tiglyl-CoA (rxn02267; conditional)
  requires: 2-methyl-branched-chain-enoyl-CoA reductase (EC 1.3.1.52)
NAD + CoA + 3MOP <=> NADH + CO2 + 2-Methylbutyryl-CoA (rxn02269; conditional)
NAD + 3beta-Hydroxy-delta5-steroid <=> NADH + H+ + 3-Oxo-delta5-steroid (rxn02272; conditional)
  requires: 3beta-hydroxy-Delta5-steroid dehydrogenase (EC 1.1.1.145)
H2O + Dihydroresorcinol <=> 5-Oxohexanoate (rxn02298; conditional)
NAD + 16alpha-Hydroxysteroid <=> NADH + H+ + 16-Oxosteroid (rxn02307; conditional)
  requires: 16alpha-hydroxysteroid dehydrogenase (EC 1.1.1.147)
NADP + 16alpha-Hydroxysteroid <=> NADPH + H+ + 16-Oxosteroid (rxn02308; conditional)
  requires: 16alpha-hydroxysteroid dehydrogenase (EC 1.1.1.147)
16alpha-Hydroxysteroid <=> 16beta-Hydroxysteroid (rxn02309; conditional)
  requires: 16-hydroxysteroid epimerase (EC 5.1.99.2)
S-Adenosyl-L-methionine + 11-O-Demethyl-17-O-deacetylvindoline <=> S-Adenosyl-homocysteine + H+ + Deacetylvindoline (rxn02310; conditional)
Urea + 2-Oxo-5-aminovalerate <=> H2O + 2-Oxo-5-guanidinopentanoate (rxn02327; gapfilling)
H2O + 3',5'-Cyclic nucleotide <=> H+ + Nucleoside 5'-phosphate (rxn02334; conditional)
  requires: 3',5'-cyclic-nucleotide phosphodiesterase (EC 3.1.4.17)
NADPH + O2 + H+ + 2-Hydroxycyclohexan-1-one <=> H2O + NADP + 6-Hydroxyhexan-6-olide (rxn02349; conditional)
ATP + H+ + DPG <=> ADP + Phosphate + cDPG (rxn02362; conditional)
Provitamin D3 <=> Vitamin D3 (rxn02372; gapfilling)
NADP + Vermelone <=> NADPH + H+ + 1,3,8-Naphthalenertriol (rxn02381; conditional)
  requires: tetrahydroxynaphthalene reductase (EC 1.1.1.252)
NAD + 17alpha,20alpha-Dihydroxypregn-4-en-3-one <=> NADH + H+ + 17alpha-Hydroxyprogesterone (rxn02383; gapfilling)
NADP + 17alpha-Hydroxypregnenolone <=> NADPH + H+ + 17alpha-Hydroxyprogesterone (rxn02386; gapfilling)
H2O + sn-glycero-3-Phospho-1-inositol <=> H+ + Glycerol + Inositol 1-phosphate (rxn02389; conditional)
  requires: glycerophosphoinositol inositolphosphodiesterase (EC 3.1.4.43)
H2O + D-myo-Inositol 1,2-cyclic phosphate <=> H+ + Inositol 1-phosphate (rxn02390; conditional)
  requires: glycerophosphoinositol inositolphosphodiesterase (EC 3.1.4.43)
NADPH + O2 + H+ + N,N-Dimethylaniline <=> H2O + NADP + N,N-Dimethylaniline N-oxide (rxn02398; conditional)
NADP + 1-Palmitoylglycerol 3-phosphate <=> NADPH + H+ + Palmitoylglycerone phosphate (rxn02410; conditional)
  requires: acylglycerone-phosphate reductase (EC 1.1.1.101)
Octopamine => NH3 + 4-Hydroxyphenylacetaldehyde (rxn02411; conditional)
1-(4-Hydroxyphenyl)-2-(methylamino)ethanol <=> Methanamine + 4-Hydroxyphenylacetaldehyde (rxn02412; conditional)
CTP + H+ + N-Methylethanolamine phosphate <=> PPi + CDP-N-methylethanolamine (rxn02421; conditional)
H2O + L-methylmalonyl-CoA <=> CoA + H+ + Methylmalonate (rxn02425; conditional)
ATP + Dihydrostreptomycin 6-phosphate <=> ADP + H+ + Dihydrostreptomycin 3'alpha,6-bisphosphate (rxn02436; conditional)
NADPH + O2 + 17alpha-Hydroxypregnenolone <=> H2O + NADP + Acetate + DHA (rxn02443; conditional)
H2O + N4-(Acetyl-beta-D-glucosaminyl)asparagine <=> L-Aspartate + H+ + N-Acetyl-beta-D-glucosaminylamine (rxn02452; conditional)
H2O + 2',3'-Cyclic nucleotide <=> H+ + Nucleoside 2'-phosphate (rxn02453; conditional)
H2O + 2',3'-Cyclic nucleotide <=> H+ + Nucleoside 3'-phosphate (rxn02454; conditional)
NAD + 3-(3,5-Diiodo-4-hydroxyphenyl)lactate <=> NADH + H+ + 3,5-Diiodo-4-hydroxyphenylpyruvate (rxn02459; conditional)
  requires: diiodophenylpyruvate reductase (EC 1.1.1.96)
H2O + 1,8-Diazacyclotetradecane-2,9-dione <=> N-(6-Aminohexanoyl)-6-aminohexanoate (rxn02468; conditional)
NADP + 2,6-Dioxo-6-phenylhexanoate <=> NADPH + H+ + 2,6-Dioxo-6-phenylhexa-3-enoate (rxn02479; conditional)
O2 + 1-Hydroxy-2-naphthoate <=> H+ + trans-2'-Carboxybenzalpyruvate (rxn02482; conditional)
  requires: 1-hydroxy-2-naphthoate 1,2-dioxygenase (EC 1.13.11.38)
NAD + 1-Acyl-2-oleoyl-sn-glycero-3-phosphocholine <=> NADH + H+ + 1-Acyl-2-linoleoyl-sn-glycero-3-phosphocholine (rxn02486; conditional)
NADH + O2 + H+ + 1-Acyl-2-oleoyl-sn-glycero-3-phosphocholine <=> H2O + NAD + 1-Acyl-2-[(S)-12-hydroxyoleoyl]-sn-glycero-3-phosphocholine (rxn02487; conditional)
H2O + D-Galactosyl-D-galactosyl-D-glucosyl-N-acylsphingosine <=> Galactose + LacCer (rxn02492; gapfilling)
NADP + 3alpha,7alpha,12beta-Trihydroxy-5beta-cholanate <=> NADPH + H+ + 3alpha,7alpha-Dihydroxy-12-oxo-5beta-cholanate (rxn02498; conditional)
  requires: 12beta-hydroxysteroid dehydrogenase (EC 1.1.1.238)
NAD + Sequoyitol <=> NADH + H+ + D-5-O-Methyl-2,3,5/4,6-pentahydroxycyclohexanone (rxn02500; conditional)
  requires: sequoyitol dehydrogenase (EC 1.1.1.143)
NADP + D-Pinitol <=> NADPH + H+ + D-5-O-Methyl-2,3,5/4,6-pentahydroxycyclohexanone (rxn02501; conditional)
  requires: D-pinitol dehydrogenase (EC 1.1.1.142)
NAD + 5beta-Cholestane-3alpha,7alpha,12alpha,26-tetrol <=> NADH + H+ + 3alpha,7alpha,12alpha-Trihydroxy-5beta-cholestan-26-al (rxn02506; conditional)
  requires: cholestanetetraol 26-dehydrogenase (EC 1.1.1.161)
H2O + 4-Deoxy-beta-D-gluc-4-enuronosyl-(1,3)-N-acetyl-D-galactosamine 4-sulfate <=> Sulfate + H+ + 4-Deoxy-beta-D-gluc-4-enuronosyl-(1,3)-N-acetyl-D-galactosamine (rxn02511; conditional)
H2O + 4-Deoxy-beta-D-gluc-4-enuronosyl-(1,3)-N-acetyl-D-galactosamine 6-sulfate <=> Sulfate + H+ + 4-Deoxy-beta-D-gluc-4-enuronosyl-(1,3)-N-acetyl-D-galactosamine (rxn02512; conditional)
NADP + PGI2 <=> NADPH + H+ + (5Z,13E)-6,9alpha-Epoxy-11alpha-hydroxy-15-oxoprosta-5,13-dienoate (rxn02513; conditional)
  requires: 15-hydroxyprostaglandin-I dehydrogenase (NADP+) (EC 1.1.1.231)
UDP-glucose + CH3-N(O)=N-CH2OH <=> UDP + H+ + Cycasin (rxn02530; conditional)
UDP-glucose + Daphnetin <=> UDP + H+ + Daphnin (rxn02531; conditional)
  requires: o-dihydroxycoumarin 7-O-glucosyltransferase (EC 2.4.1.104)
UDP-glucose + Saligenin <=> UDP + H+ + Salicin (rxn02538; conditional)
H+ + Tropine + Tropate <=> H2O + Daturine (rxn02543; gapfilling)
NADP + 2-Propen-1-ol <=> NADPH + H+ + Propenal (rxn02549; conditional)
  requires: allyl-alcohol dehydrogenase (EC 1.1.1.54)
UDP-glucose + Alizarin <=> UDP + H+ + 1-Hydroxy-2-(beta-D-glucosyloxy)-9,10-anthraquinone (rxn02550; conditional)
  requires: alizarin 2-beta-glucosyltransferase (EC 2.4.1.103)
H2O + N-Feruloylglycine <=> Glycine + Ferulate (rxn02555; conditional)
NAD + Indan-1-ol <=> NADH + H+ + Indanone (rxn02558; conditional)
  requires: indanol dehydrogenase (EC 1.1.1.112)
NADP + Indan-1-ol <=> NADPH + H+ + Indanone (rxn02559; conditional)
  requires: indanol dehydrogenase (EC 1.1.1.112)
NADP + L-Xylose <=> NADPH + H+ + L-Xylono-1,4-lactone (rxn02560; conditional)
  requires: L-xylose 1-dehydrogenase (EC 1.1.1.113)
2 H2O + Ricinine <=> NH3 + 3-Carboxy-4-methoxy-N-methyl-2-pyridone (rxn02567; conditional)
3 H2O + 4 NADP + Selenide <=> 4 NADPH + 3 H+ + Selenite (rxn02570; gapfilling)
ATP + Viomycin <=> ADP + H+ + O-Phosphoviomycin (rxn02576; conditional)
H2O + Cetraxate benzyl ester <=> H+ + Phenylcarbinol + Cetraxate (rxn02579; conditional)
H2O + N-Methylhexanamide <=> Methanamine + Hexanoate (rxn02584; conditional)
Kievitone hydrate <=> H2O + Kievitone (rxn02586; conditional)
2 H2O + Evodin <=> 2 H+ + Limonoate (rxn02588; gapfilling)
ATP + CoA + Phytanate <=> PPi + AMP + Phytanoyl-CoA (rxn02594; conditional)
S-Adenosyl-L-methionine + O-Demethylpuromycin <=> S-Adenosyl-homocysteine + H+ + Puromycin (rxn02595; conditional)
NADH + O2 + H+ + Taxifolin <=> H2O + NAD + 2,3-Dihydrogossypetin (rxn02599; conditional)
NADPH + O2 + H+ + Taxifolin <=> H2O + NADP + 2,3-Dihydrogossypetin (rxn02600; conditional)
Mandelonitrile + Vicianose <=> H2O + (R)-Vicianin (rxn02604; conditional)
NADP + Coformycin <=> NADPH + H+ + 8-Oxocoformycin (rxn02606; conditional)
  requires: 8-oxocoformycin reductase (EC 1.1.1.235)
D-Fuconate <=> H2O + 2-Dehydro-3-deoxy-D-fuconate (rxn02608; conditional)
5alpha-Ergosta-7,22-diene-3beta,5-diol <=> H2O + Ergosterol (rxn02612; conditional)
Ergosterol <=> Vitamin D2 (rxn02613; gapfilling)
UDP-glucose + Gibberellin <=> UDP + H+ + Gibberellin 2-O-beta-D-glucoside (rxn02614; conditional)
H2O + 2,1' dianhydride <=> Inulobiose (rxn02615; conditional)
  requires: difructose-anhydride synthase (EC 3.2.1.134)
NADPH + O2 + H+ + Albendazole <=> H2O + NADP + Albendazole S-oxide (rxn02635; conditional)
NADP + Chlordecone alcohol <=> NADPH + H+ + Kepone (rxn02637; conditional)
  requires: chlordecone reductase (EC 1.1.1.225)
(24R,28R)-Fucosterol epoxide <=> Acetaldehyde + Desmosterol (rxn02643; conditional)
  requires: fucosterol-epoxide lyase (EC 4.1.2.33)
H+ + Octadecanal <=> CO + Heptadecane (rxn02647; conditional)
  requires: octadecanal decarbonylase (EC 4.1.99.5)
S-Adenosyl-L-methionine + Isoorientin <=> S-Adenosyl-homocysteine + H+ + Isoscoparin (rxn02649; conditional)
  requires: isoorientin 3'-O-methyltransferase (EC 2.1.1.78)
H2O + NAD + (2S)-2-{[1-(R)-Carboxyethyl]amino}pentanoate <=> NADH + Pyruvate + H+ + L-Norvaline (rxn02650; conditional)
CoA + H+ + (2S,3S)-2-Hydroxytridecane-1,2,3-tricarboxylate <=> H2O + Oxaloacetate + Lauroyl-CoA (rxn02652; conditional)
O2 + 2 H+ + Rifamycin B <=> H2O2 + Rifamycin O (rxn02653; conditional)
  requires: rifamycin-B oxidase (EC 1.10.3.6)
H2O + Stipitatonate <=> CO2 + H+ + Stipitatate (rxn02656; conditional)
NAD + (+)-cis-Sabinol <=> NADH + H+ + (+)-Sabinone (rxn02659; conditional)
  requires: (+)-sabinol dehydrogenase (EC 1.1.1.228)
S-Adenosyl-L-methionine + 2-Iodophenol <=> S-Adenosyl-homocysteine + H+ + 2-Iodophenol methyl ether (rxn02660; conditional)
H+ + 3-Oxododecanoate <=> CO2 + 2-Undecanone (rxn02661; conditional)
NADP + 7beta-Hydroxysteroid <=> NADPH + H+ + 7-Oxosteroid (rxn02665; conditional)
  requires: 7beta-hydroxysteroid dehydrogenase (NADP+) (EC 1.1.1.201)
NADH + H+ + Asparagusate <=> NAD + 3-Mercapto-2-mercaptomethylpropanoate (rxn02668; conditional)
NAD + 23,24-Dihydrocucurbitacin <=> NADH + H+ + Cucurbitacin (rxn02670; conditional)
NADP + 23,24-Dihydrocucurbitacin <=> NADPH + H+ + Cucurbitacin (rxn02671; conditional)
Cycloartenol <=> Zymosterol + Propene (rxn02672; gapfilling)
ATP + D-Hamamelose <=> ADP + H+ + D-Hamamelose 2(1)-phosphate (rxn02673; conditional)
ATP + Hygromycin B <=> ADP + H+ + 7''-O-Phosphohygromycin (rxn02674; conditional)
ATP + Romicil <=> ADP + H+ + Oleandomycin 2'-O-phosphate (rxn02682; conditional)

These steps belong to the pathway Other reactions. (part 1 of 10)